Ccbp2: innate immunity interactions
Curated in InnateDB. Organism: Mus musculus.

CCL2 interacts with Ccbp2 (physical association). competition binding, ovary cell line, PMID 9139699
CCL7 interacts with Ccbp2 (physical association). competition binding, ovary cell line, PMID 9139699
Ccbp2 interacts with CCL4 (physical association). competition binding, ovary cell line, PMID 9139699
Ccbp2 interacts with CCL5 (physical association). competition binding, ovary cell line, PMID 9139699
Ccbp2 interacts with Ccr3 (physical association). competition binding, ovary cell line, PMID 9139699
Ccl2 interacts with Ccbp2 (physical association; Ccl2 dna). competition binding, ovary cell line, PMID 9139699
Ccl4 interacts with Ccbp2 (physical association). competition binding, ovary cell line, PMID 9139699